Left side:
- di-trans,nona-cis-dodecaprenyl phosphate [ditrans,polycis-dodecaprenyl phosphate(2−)]: CHEBI:142345; formula C60H97O4P, charge -2; SMILES CC(C)=CCC/C(C)=C/CC/C(C)=C/CC/C(C)=C\CC/C(C)=C\CC/C(C)=C\CC/C(C)=C\CC/C(C)=C\CC/C(C)=C\CC/C(C)=C\CC/C(C)=C\CC/C(C)=C\COP(=O)([O-])[O-]
- UDP-alpha-D-galacturonate [UDP-α-D-galacturonate(3−)]: CHEBI:57635; formula C15H19N2O18P2, charge -3; SMILES O=C([O-])[C@H]1O[C@H](OP(=O)([O-])OP(=O)([O-])OC[C@H]2O[C@@H](n3ccc(=O)[nH]c3=O)[C@H](O)[C@@H]2O)[C@H](O)[C@@H](O)[C@H]1O
Right side:
- beta-D-galacturonosyl di-trans,nona-cis-dodecaprenyl phosphate [ditrans,polycis-dodecaprenyl phosphate-GalA(2−)]: CHEBI:142217; formula C66H105O10P, charge -2; SMILES CC(C)=CCC/C(C)=C/CC/C(C)=C/CC/C(C)=C\CC/C(C)=C\CC/C(C)=C\CC/C(C)=C\CC/C(C)=C\CC/C(C)=C\CC/C(C)=C\CC/C(C)=C\CC/C(C)=C\COP(=O)([O-])O[C@@H]1O[C@H](C(=O)[O-])[C@H](O)[C@H](O)[C@H]1O
- UDP [UDP(3−)]: CHEBI:58223; formula C9H11N2O12P2, charge -3; SMILES O=c1ccn([C@@H]2O[C@H](COP(=O)([O-])OP(=O)([O-])[O-])[C@@H](O)[C@H]2O)c(=O)[nH]1
Reaction SMILES (left to right): CC(C)=CCC/C(C)=C/CC/C(C)=C/CC/C(C)=C\CC/C(C)=C\CC/C(C)=C\CC/C(C)=C\CC/C(C)=C\CC/C(C)=C\CC/C(C)=C\CC/C(C)=C\CC/C(C)=C\COP(=O)([O-])[O-].O=C1C=CN([C@@H]2O[C@H](COP(=O)([O-])OP(=O)([O-])O[C@H]3O[C@H](C(=O)[O-])[C@H](O)[C@H](O)[C@H]3O)[C@@H](O)[C@H]2O)C(=O)N1>>CC(C)=CCC/C(C)=C/CC/C(C)=C/CC/C(C)=C\CC/C(C)=C\CC/C(C)=C\CC/C(C)=C\CC/C(C)=C\CC/C(C)=C\CC/C(C)=C\CC/C(C)=C\CC/C(C)=C\COP(=O)([O-])O[C@@H]1O[C@H](C(=O)[O-])[C@H](O)[C@H](O)[C@H]1O.O=C1C=CN([C@@H]2O[C@H](COP(=O)([O-])OP(=O)([O-])[O-])[C@@H](O)[C@H]2O)C(=O)N1
Status: approved, chemically balanced.

Enzymes curated in Swiss-Prot (1 proteins, 1 organisms):
- Rhizobium johnstonii (strain DSM 114642 / LMG 32736 / 3841) (Rhizobium leguminosarum bv. viciae): rgtE, Dodecaprenyl-phosphate galacturonate synthase (Q1MJ95; curator inference; PMID:22110131)

Literature: PMID:16497671, PMID:22110131

These participants make up RHEA:26006: di-trans,nona-cis-dodecaprenyl phosphate + UDP-alpha-D-galacturonate = beta-D-galacturonosyl di-trans,nona-cis-dodecaprenyl phosphate + UDP
